spermidine dehydrogenase
Rhea reaction RHEA:14273

Enzyme classification: EC 1.5.99.6, spermidine dehydrogenase
Equation: spermidine + A + H2O = 4-aminobutanal + propane-1,3-diamine + AH2
Left side:
- spermidine [spermidine(3+)]: CHEBI:57834; formula C7H22N3, charge 3; SMILES [NH3+]CCCC[NH2+]CCC[NH3+]
- A [hydrogen acceptor]: CHEBI:13193; formula R, charge 0; SMILES *
- H2O [water]: CHEBI:15377; formula H2O, charge 0; SMILES O
Right side:
- 4-aminobutanal [4-ammoniobutanal]: CHEBI:58264; formula C4H10NO, charge 1; SMILES [NH3+]CCCC=O
- propane-1,3-diamine [trimethylenediaminium]: CHEBI:57484; formula C3H12N2, charge 2; SMILES [NH3+]CCC[NH3+]
- AH2 [hydrogen donor]: CHEBI:17499; formula H2R, charge 0; SMILES [H]*[H]
Reaction SMILES (left to right): [NH3+]CCCC[NH2+]CCC[NH3+].*.[H]O[H]>>[H]C(=O)CCC[NH3+].[NH3+]CCC[NH3+].[H]*[H]
Status: approved, chemically balanced.
Gene Ontology function: GO:0050289 spermidine dehydrogenase activity
Cross-references: MetaCyc SPERMIDINE-DEHYDROGENASE-RXN; KEGG R01915
Comment: RHEA:14273 part of RHEA:33287

Literature: PMID:4918845
